One subsystem of Recon3D, a genome-scale metabolic model of Homo sapiens: 15 reactions and 43 genes.

1. Acetate-CoA ligase (AMP-forming), EC 6.2.1.17
   ATP + CoA + Propionate (n-C3:0) → AMP + Propanoyl-CoA + Diphosphate  (mitochondria)
   Genes: ACSS1 or ACSS3

2. Formation of 2-Methyl-3-Oxo-Valeryl Coa
   2 Propanoyl-CoA ⇌ 2-Methyl-3-Oxo-Valeryl Coenzyme A + CoA  (mitochondria)
   Genes: ACAT1

3. Formation of 2-Methyl-3-Oxo-Valerate
   2-Methyl-3-Oxo-Valeryl Coenzyme A + H2O → 2-Methyl-3-Oxo-Valerate + CoA + H+  (mitochondria)

4. 2 Oxobutanoate dehydrogenase
   2-Oxobutanoate + CoA + NAD+ ⇌ CO2 + NADH + Propanoyl-CoA  (mitochondria)
   Genes: BCKDHA and BCKDHB and DLD and DBT

5. Acetyl-CoA synthase (propionate), EC 6.2.1.17
   ATP + CoA + Propionate (n-C3:0) → AMP + Propanoyl-CoA + Diphosphate  (cytosol)
   Genes: ACSS2 or AACS or ACSS2

6. 2-methylcitrate synthase, EC 2.3.3.5
   H2O + Oxaloacetate + Propanoyl-CoA → 2-Methylcitrate + CoA + H+  (cytosol)

7. Acetate-CoA ligase (ADP-forming), EC 6.2.1.13
   ATP + CoA + Propionate (n-C3:0) → ADP + Phosphate + Propanoyl-CoA  (cytosol)
   Genes: ACSS2 or ACSS2

8. 3-Oxopropionyl Coenzyme A:NAD+ Oxidoreductase
   2 H+ + Malonyl CoA + NADPH ⇌ 3-Oxopropionyl Coenzyme A + H2O + NADP+  (mitochondria)

9. HMR 9804
   3-Hydroxypropionyl-CoA + NADP+ ⇌ 3-Oxopropionyl Coenzyme A + H+ + NADPH  (mitochondria)
   Genes: HSD17B14 or HSD3B7 or DHRS2 or HTATIP2 or HSD17B8 or RDH10 or MDH1B or RDH12 or CBR4 or CTBP1 or RDH13 or BDH2 or HSD11B1L or SDR9C7 or SDR16C5 or HSD11B2 or SDR42E2 or SDR42E1 or WWOX or AKR1C1 or AKR1C8 or ADH5 or AKR1B10 or HSD17B11 or AKR1C4 or HSD17B8 or HSD17B8 or AKR1B15 or HSD17B8 or HSD17B8 or HSD17B8 or RDH14

10. 2 HydroxybutyrateNAD oxidoreductase, EC 1.1.1.27
   2 Hydroxybutyrate + NAD+ ⇌ 2-Oxobutanoate + H+ + NADH  (cytosol)
   Genes: LDHAL6B or LDHC or UEVLD or (LDHB and LDHA) or LDHA or LDHAL6A or LDHB or LDHC

11. Acetoacetate decarboxylation (irreversible), mitochondrial, EC 4.1.1.4
   Acetoacetate + H+ → Acetone + CO2  (mitochondria)

12. Acetoacetyl-CoA:acetate CoA-transferase, EC 6.2.1.16
   Acetoacetate + ATP + CoA → Acetoacetyl-CoA + AMP + Diphosphate  (cytosol)
   Genes: AACS

13. 3-hydroxypropanoate:NAD+ oxidoreductase beta-Alanine metabolism / Propanoate metabolism EC:1.1.1.59
   3-Hydroxypropanoate + NAD+ → H+ + Malonate semialdehyde + NADH  (mitochondria)

14. Methylmalonate-semialdehyde dehydrogenase (acylating), EC 1.2.1.18, 1.2.1.27
   CoA + Malonate semialdehyde + NAD+ → Acetyl-CoA + CO2 + NADH  (mitochondria)
   Genes: ALDH6A1

15. Formation of 2-Methyl-3-Hydroxy-Valerate
   2-Methyl-3-Oxo-Valerate + H+ + NADH ⇌ 2-Methyl-3-Hydroxy-Valerate + NAD+  (cytosol)

Subsystem: Propanoate metabolism